Ubiquinone biosynthesis in Plasmodium knowlesi (strain H)

Class: Cofactor biosynthesis

Member: Ubiquinone biosynthesis protein COQ4 homolog, mitochondrial, gene PKH_090950, UniProt B3L4S4, EC 4.1.1.130
  a 4-hydroxy-3-methoxy-5-(all-trans-polyprenyl)benzoate + H(+) = a 2-methoxy-6-(all-trans-polyprenyl)phenol + CO2 [RHEA:81179]
  Cofactors: Zn(2+)
  Location: Mitochondrion inner membrane; Peripheral membrane protein; Matrix side
  Function: Lyase that catalyzes the C1-decarboxylation of 4-hydroxy-3-methoxy-5-(all-trans-polyprenyl)benzoic acid into 2-methoxy-6-(all-trans-polyprenyl)phenol during ubiquinone biosynthesis.
  Evidence for the pathway: by sequence model
